Isopentenyl diphosphate biosynthesis via DXP pathway in Acidobacterium capsulatum (strain ATCC 51196 / DSM 11244 / BCRC 80197 / JCM 7670 / NBRC 15755 / NCIMB 13165 / 161)

Class: Isoprenoid biosynthesis

Sub-pathway: isopentenyl diphosphate from 1-deoxy-D-xylulose 5-phosphate
Step 2 of 6: 2-C-methyl-D-erythritol 4-phosphate cytidylyltransferase, gene ispD (ACP_1617), UniProt C1F763, EC 2.7.7.60
  2-C-methyl-D-erythritol 4-phosphate + CTP + H(+) = 4-CDP-2-C-methyl-D-erythritol + diphosphate [RHEA:13429]
  Evidence for the pathway: by sequence model
